Reaction: 5,10-methylenetetrahydropteroyl penta-L-glutamate (MNXM1103379) + glycine (MNXM29) + H2O (WATER) = tetrahydropteroyl penta-L-glutamate (MNXM1104874) + L-serine (MNXM737787)
Mass and charge balanced.
Compounds:
- 5,10-methylenetetrahydropteroyl penta-L-glutamate (MNXM1103379; metacycM:CPD-12998), C40H45N11O18, charge -6, SMILES NC1=NC(=O)C2=C(NC[C@@H]3CN(C4=CC=C(C(=O)N[C@@H](CCC(=O)N[C@@H](CCC(=O)N[C@@H](CCC(=O)N[C@@H](CCC(=O)N[C@@H](CCC(=O)[O-])C(=O)[O-])C(=O)[O-])C(=O)[O-])C(=O)[O-])C(=O)[O-])C=C4)CN23)N1
- glycine (MNXM29; chebi:57305), C2H5NO2, charge 0, SMILES [NH3+]CC(=O)[O-]
- H2O (WATER; mnx:WATER), H2O, charge 0, SMILES [H]O[H]
- tetrahydropteroyl penta-L-glutamate (MNXM1104874; metacycM:CPD-12994), C39H45N11O18, charge -6, SMILES NC1=NC2=C(N[C@@H](CNC3=CC=C(C(=O)N[C@@H](CCC(=O)N[C@@H](CCC(=O)N[C@@H](CCC(=O)N[C@@H](CCC(=O)N[C@@H](CCC(=O)[O-])C(=O)[O-])C(=O)[O-])C(=O)[O-])C(=O)[O-])C(=O)[O-])C=C3)CN2)C(=O)N1
- L-serine (MNXM737787; chebi:33384), C3H7NO3, charge 0, SMILES [NH3+][C@@H](CO)C(=O)[O-]

The same reaction in each source database:
- SABIO-RK: L-Serine + Tetrahydropteroyl penta-L-glutamate = H2O + Glycine + 5,10-Methylenetetrahydropteroyl penta-L-glutamate

Names: glycine hydroxymethyltransferase
EC numbers: 2.1.2.1 (glycine hydroxymethyltransferase)
Source identifiers: SABIO-RK 15034
MetaNetX MNXR172819
